MNXR206182: reaction in the MetaNetX namespace

Reaction: N-(9Z-octadecenoyl) ethanolamine + phosphatidate(2-) = 2-Azaniumylethyl (2-hydroxy-3-octadec-9-enoyloxypropyl) phosphate + H2O
Not balanced or not checked.

The same reaction in each source database:
- VMH OLEETH: Water + 1-Oleoylglycerophosphoethanolamine (Delta 9) => phosphatidate(2-) + Oleoyl Ethanolamide
